A compound

## Properties
Formula: C31H56NO13R

## Reactions
Glucosylceramide + UDP-alpha-D-galactose <=> this compound + UDP (R03354, EC 2.4.1.274)
this compound + H2O <=> Glucosylceramide + D-Galactose (R03355, EC 3.2.1.23)
UDP-alpha-D-galactose + this compound <=> UDP + alpha-D-Galactosyl-(1->4)-beta-D-galactosyl-(1->4)-beta-D-glucosyl-(1<->1)-ceramide (R03486, EC 2.4.1.228)
CMP-N-acetylneuraminate + this compound <=> CMP + GM3 (R03488, EC 2.4.3.9)
CMP-N-acetylneuraminate + this compound <=> CMP + alpha-N-Acetylneuraminyl-2,6-beta-galactosyl-1,4-beta-D-glucosylceramide (R03489, EC 2.4.3.1)
UDP-N-acetyl-D-galactosamine + this compound <=> UDP + GA2 (R03490, EC 2.4.1.92)
this compound + N-Acetylneuraminate <=> GM3 + H2O (R03491, EC 3.2.1.18)
GA2 + H2O <=> this compound + N-Acetyl-D-galactosamine (R03492, EC 3.2.1.52)
alpha-D-Galactosyl-(1->4)-beta-D-galactosyl-(1->4)-beta-D-glucosyl-(1<->1)-ceramide + H2O <=> D-Galactose + this compound (R03618, EC 3.2.1.22, 3.2.1.47)
UDP-N-acetyl-alpha-D-glucosamine + this compound <=> UDP + N-Acetyl-beta-D-glucosaminyl-(1->3)-beta-D-galactosyl-(1->4)-beta-D-glucosyl-(1<->1)-ceramide (R04493, EC 2.4.1.206)
3'-Phosphoadenylyl sulfate + this compound <=> Adenosine 3',5'-bisphosphate + Lactosylceramide sulfate (R12960, EC 2.8.2.11)
Lactosylceramide sulfate + H2O <=> this compound + Sulfate (R12961, EC 3.1.6.8)

## Pathways
Sphingolipid metabolism (map00600)
Metabolic pathways (map01100)

## Modules
Lactosylceramide biosynthesis (M00066)

## Networks
Sphingolipid degradation (nt06014)
Blood group carbohydrate antigen biosynthesis (nt06035)
Lysosome (nt06551)

## Classification
Compounds with biological roles > Lipids > Glycolipids > Glycosphingolipids

Name of this compound: Lactosylceramide
KEGG compound C01290
Also called: beta-D-Galactosyl-(1->4)-beta-D-glucosyl-(1<->1)-ceramide; beta-D-Galactosyl-1,4-beta-D-glucosylceramide; Gal-beta1->4Glc-beta1->1'Cer; LacCer; Lactosyl-N-acylsphingosine; D-Galactosyl-1,4-beta-D-glucosylceramide

## Comment
Generic compound in reaction hierarchy
Same as: G00092

## Cross-references
PubChem: 4509
ChEBI: 17950
